Target: CLASP1
Organism: Homo sapiens
Identifier: Q7Z460
Protein name: CLIP-associating protein 1

Regulation collected from pathway and interaction resources:
ATM (Serine-protein kinase ATM) acts on CLASP1 [NetworKIN, SPIKE; PMID 17570479, 17525332]
TPX2 (Targeting protein for Xklp2) activates CLASP1 [SIGNOR; PMID 26240182]
FOXP3 (Forkhead box protein P3) regulates transcription of CLASP1 [HTRIdb; PMID 20554955]
Binding partners, no direction known: CPAP [HINT, Wang; PMID 26496610, 35271311]; YWHAE [HINT, IntAct, Wang; PMID 35271311, 36931259]; YWHAG [DOMINO, HINT, HPRD, IntAct, SPIKE, Wang; PMID 15324660, 17353931, 33961781, 35271311, 36931259, 17145710]

Intercellular roles and location: intracellular